Immunotoxins
Homo sapiens, Comparative Toxicogenomics Database, MeSH D000922

Interactions in context:
- Immunotoxins binds to and results in decreased activity of FGFR1 protein (PMID 32866523)
